Reaction: alpha-D-glucose + beta-D-glucose 1-phosphate = alpha,alpha-trehalose + phosphate
Mass and charge balanced.
Compounds:
- alpha-D-glucose (MNXM1105027; chebi:17925), C6H12O6, charge 0, SMILES OC[C@H]1O[C@H](O)[C@H](O)[C@@H](O)[C@@H]1O
- beta-D-glucose 1-phosphate (MNXM1106066; chebi:57684), C6H11O9P, charge -2, SMILES O=P([O-])([O-])O[C@@H]1O[C@H](CO)[C@@H](O)[C@H](O)[C@H]1O
- alpha,alpha-trehalose (MNXM1364185; chebi:16551), C12H22O11, charge 0, SMILES OC[C@H]1O[C@H](O[C@H]2O[C@H](CO)[C@@H](O)[C@H](O)[C@H]2O)[C@H](O)[C@@H](O)[C@@H]1O
- phosphate (MNXM9; chebi:43474), HO4P, charge -2, SMILES [H]OP(=O)([O-])[O-]

The same reaction in each source database:
- ModelSEED: Phosphate + TRHL = beta-D-Glucose 1-phosphate + alpha-D-Glucose

Names: alpha,alpha-Trehalose:orthophosphate beta-D-glucosyltransferase; R02727; a,a-trehalose:phosphate beta-D-glucosyltransferase; alpha,alpha-trehalose phosphorylase
EC numbers: 2.4.1.64 (alpha,alpha-trehalose phosphorylase)
Source identifiers: ModelSEED rxn15360
MetaNetX MNXR173310
